MNXR200342: reaction in the MetaNetX namespace

Reaction: acetyl-CoA (MNXM1104266) + allenoxanthin (MNXM1560050) = haptoxanthin (MNXM1560051) + CoA (MNXM727276)
Mass and charge balanced.
EC numbers: 2.3.1

The same reaction in each source database:
- MetaCyc RXN-23870: acetyl-CoA + allenoxanthin => haptoxanthin + coenzyme A
